MNXR134286: D-threo-Aldose:NAD+ 1-oxidoreductase

Reaction: NADH (MNXM10) + L-Arabino-1,5-lactone (MNXM12050) + H(+) (MNXM1) = L-arabinose (MNXM1369602) + NAD(+) (MNXM8)
Mass and charge balanced.
EC numbers: 1.1.1.122 (D-threo-aldose 1-dehydrogenase)

The same reaction in each source database:
- ModelSEED rxn01288 (D-threo-Aldose:NAD+ 1-oxidoreductase): NAD + L-Arabinose = NADH + H+ + L-Arabinono-1,5-lactone
